Organism: Homo sapiens

Regulation collected from pathway and interaction resources:
1. FOXA2 (Hepatocyte nuclear factor 3-beta) induces transcription of [this gene product] [ExTRI, GEREDB, TRRUST, DoRothEA confidence D; PMID 20074681]
2. GLI1 (Transcription activator GLI1) induces transcription of [this gene product] [ExTRI, NTNU.Curated; PMID 20074681]

Intercellular roles and location: intracellular

Target: SOX14
Identifier: O95416
Protein name: Transcription factor SOX-14